Ortholog: alpha 1,3-mannosyltransferase
KEGG ortholog K10969
Symbol: MNT3
EC: 2.4.1.-

Reactions catalysed
* GDP-D-mannose + G10842 <=> GDP + G10843 (R09302)
* GDP-D-mannose + G10843 <=> GDP + G11055 (R09303)

Pathways
* Other types of O-glycan biosynthesis (map00514)

Functional classification
* KEGG Orthology (KO) > Brite Hierarchies > Protein families: metabolism > Glycosyltransferases
* Glycosyltransferases > Glycan extension > Yeast mannan chain
* Glycosyltransferase reactions [br08203.html] > Mannosyltransferase reactions

Genes in model organisms
* Saccharomyces cerevisiae (budding yeast): MNT3

Cross-references
* GO: 0000033
* CAZy: GT71

References
* Romero PA et al. Mnt2p and Mnt3p of Saccharomyces cerevisiae are members of the Mnn1p family of alpha-1,3-mannosyltransferases responsible for adding the terminal mannose residues of O-linked oligosaccharides. Glycobiology 9:1045-51 (1999) doi:10.1093/glycob/9.10.1045
